pikromycin synthase
KEGG ortholog K16006
Symbol: pikC, CYP107L
EC: 1.14.15.33

Reactions catalysed:
* 10-Deoxymethymycin + 2 Reduced ferredoxin + Oxygen + 2 H+ <=> Neomethymycin + 2 Oxidized ferredoxin + H2O (R06462)
* 10-Deoxymethymycin + 2 Reduced ferredoxin + Oxygen + 2 H+ <=> Methymycin + 2 Oxidized ferredoxin + H2O (R06463)
* Narbomycin + 2 Reduced ferredoxin + 2 H+ + Oxygen <=> Pikromycin + 2 Oxidized ferredoxin + H2O (R06464)
* Narbomycin + 2 Reduced ferredoxin + 2 H+ + Oxygen <=> Neopikromycin + 2 Oxidized ferredoxin + H2O (R10626)
* Narbomycin + 4 Reduced ferredoxin + 4 H+ + 2 Oxygen <=> Novapikromycin + 4 Oxidized ferredoxin + 2 H2O (R10627)
* 10-Deoxymethymycin + 4 Reduced ferredoxin + 4 H+ + 2 Oxygen <=> Novamethymycin + 4 Oxidized ferredoxin + 2 H2O (R10628)

Pathways:
* Biosynthesis of 12-, 14- and 16-membered macrolides (map00522)
* Type I polyketide structures (map01052)
* Metabolic pathways (map01100)
* Biosynthesis of secondary metabolites (map01110)

Modules:
* Pikromycin/methymycin biosynthesis, methylmalonyl-CoA + malonyl-CoA => narbonolide/10-deoxymethynolide => pikromycin/methymycin (M00776)

Functional classification:
* KEGG Orthology (KO) > Brite Hierarchies > Protein families: metabolism > Polyketide biosynthesis proteins
* KEGG Orthology (KO) > Brite Hierarchies > Protein families: metabolism > Cytochrome P450
* Enzymes > 1. Oxidoreductases > 1.14  Acting on paired donors, with incorporation or reduction of molecular oxygen > 1.14.15  With reduced iron-sulfur protein as one donor, and incorporation of one atom of oxygen into the other donor > 1.14.15.33  pikromycin synthase
* Polyketide biosynthesis proteins > Polyketide tailoring proteins > Oxygenase
* Cytochrome P450 > Cytochrome P450, bacteria type > CYP107 family

Cross-references:
* COG: COG2124

References:
* Xue Y et al. Hydroxylation of macrolactones YC-17 and narbomycin is mediated by the pikC-encoded cytochrome P450 in Streptomyces venezuelae. Chem Biol 5:661-7 (1998) PMID:9831532
* Sherman DH et al. The structural basis for substrate anchoring, active site selectivity, and product formation by P450 PikC from Streptomyces venezuelae. J Biol Chem 281:26289-97 (2006) doi:10.1074/jbc.M605478200
* Li S et al. Analysis of transient and catalytic desosamine-binding pockets in cytochrome P-450 PikC from Streptomyces venezuelae. J Biol Chem 284:5723-30 (2009) doi:10.1074/jbc.M807592200
